MNXR154497: 1-Hexadecanoyl-sn-glycerol-3-phosphate O-acyltransferase (C18:1(9Z)) (CoA Substrate)

Reaction: (9Z)-octadecenoyl-CoA + 1-hexadecanoyl-sn-glycero-3-phosphate = 1-hexadecanoyl,2-(9Z)-octadecenoyl-sn-glycerol 3-phosphate + CoA
Not balanced or not checked.
Compounds:
- (9Z)-octadecenoyl-CoA (MNXM1364155; chebi:57387), C39H64N7O17P3S, charge -4, SMILES CCCCCCCC/C=C\CCCCCCCC(=O)SCCNC(=O)CCNC(=O)[C@H](O)C(C)(C)COP(=O)([O-])OP(=O)([O-])OC[C@H]1O[C@@H](N2C=NC3=C2N=CN=C3N)[C@H](O)[C@@H]1OP(=O)([O-])[O-]
- 1-hexadecanoyl-sn-glycero-3-phosphate (MNXM732965; chebi:57518), C19H37O7P, charge -2, SMILES CCCCCCCCCCCCCCCC(=O)OC[C@@H](O)COP(=O)([O-])[O-]
- 1-hexadecanoyl,2-(9Z)-octadecenoyl-sn-glycerol 3-phosphate (MNXM145699; biggM:pa1601819Z)
- CoA (MNXM727276; chebi:57287), C21H32N7O16P3S, charge -4, SMILES CC(C)(COP(=O)([O-])OP(=O)([O-])OC[C@H]1O[C@@H](N2C=NC3=C2N=CN=C3N)[C@H](O)[C@@H]1OP(=O)([O-])[O-])[C@@H](O)C(=O)NCCC(=O)NCCS

The same reaction in each source database:
- BiGG AGPATCOA_PALM_OLE_c (1-Hexadecanoyl-sn-glycerol-3-phosphate O-acyltransferase (C18:1(9Z)) (CoA Substrate)): Coenzyme A + 1-hexadecanoyl,2-(9Z)-octadecenoyl-sn-glycerol 3-phosphate = 1-hexadecanoyl-sn-glycerol 3-phosphate + Octadecenoyl-CoA (n-C18:1CoA)
